Text mining of the figure suggests these Homo sapiens genes: KEAP1, EIF2A, CREB3L1, ATF4, MIR708, ATF3, MALAT1

Caption: Integrated stress response signaling, from a metastasis perspective. ER stress, viral infection, amino acid deprivation, and heme deficiency activate PERK, PKR, GCN2 and HRI, respectively. These four kinases converge on phosphorylation of eIF2α, an initiation factor of protein synthesis, which leads to global translation attenuation but promotes the translation of certain specific mRNAs, including ATF4. The PERK-ATF4 pathway is involved in oxidative resistance in two manners. On one hand, PERK directly phosphorylates Nrf2, causing the latter to disassociate with Keap1 and translocate into the nucleus. On the other hand, ATF4 directly drive Nrf2 transcription. Nuclear accumulation of Nrf2 triggers the transcription of redox homeostasis genes, including HO-1. ATF4 also enhances CREB3L1 transcription to promote cancer cell migration and invasion. However, ATF3, another target of ATF4, usually represses cell migration and invasion. In addition, LncRNA MALAT1 is a target of ATF4, which is critical for extravasation and subsequent outgrowth of cancer cells. MiR-708 can be up-regulated by CHOP, a downstream target of ATF4.
Paper: Transcriptional Control of Metastasis by Integrated Stress Response Signaling. Si Lu, et al. Front Oncol. 2021;11:770843. PMC8570279, F1
Pathway figure: Transcriptional Control of Metastasis by Integrated Stress Response Signaling
